ZDB-PUB-180808-5 spast in axon guidance
Organism: Danio rerio
Type: Gene Ontology causal activity model

Steps, upstream to downstream:
1. activity of spast [mutant phenotype: PMID 30082270]
   is causally upstream of or within step 2 (axon guidance) [mutant phenotype: PMID 30082270]
2. axon guidance
   occurs in: secondary motor neuron [PMID 30082270]
3. activity of atl1 [mutant phenotype: PMID 30082270]
   is causally upstream of or within step 4 (axon guidance) [mutant phenotype: PMID 30082270]
4. axon guidance
   occurs in: secondary motor neuron [PMID 30082270]
5. activity of nipa1 [mutant phenotype: PMID 30082270]
   is causally upstream of or within step 6 (axon guidance) [mutant phenotype: PMID 30082270]
6. axon guidance
   occurs in: secondary motor neuron [PMID 30082270]
Other statements:
- atl1
- axon guidance
- molecular_function
- nipa1
- secondary motor neuron
- spast

Gene products: atl1, nipa1, spast